MNXR118904: reaction in the MetaNetX namespace

Reaction: UDP-2-acetamido-2,6-dideoxy-beta-L-mannose = UDP-2-acetamido-2,6-dideoxy-beta-L-glucose
Mass and charge balanced.
EC numbers: 5.1.3; 5.1.3.-

The same reaction in each source database:
- KEGG R12551: UDP-2-acetamido-2,6-dideoxy-beta-L-mannose <=> UDP-2-acetamido-2,6-dideoxy-beta-L-glucose
- MetaCyc RXN-14764: UDP-N-acetyl-beta-L-rhamnosamine => UDP-N-acetyl-beta-L-quinovosamine
- ModelSEED rxn48030: UDP-N-acetyl-beta-L-rhamnosamine = UDP-N-acetyl-beta-L-quinovosamine
